Automatic matches of the figure's words to Homo sapiens gene names (unchecked): POMC, CREB5, CREB1, ADCY10, CREB3, PRKAR2B, PDE7B, PDE6A, PRKAR2A, MFAP1, PDE8B, ATF2, MC2R, CREB3L4, ADCY9, CREB3L3, ADCY8, PRKAR1B, PDE10A, PDE7A, PDE8A, CREB3L1, PDE6B, ADCY4, PRKACA, CREM, ATF1, CREB3L2, PDE4D, PDE4C, PDE4B, PDE6C, PDE11A, ADCY2, PDE9A, PDE1B, ADCY6, ADCY7, ADCY3, PRKAR1A, PRKACB, PRKACG, PDE4A, PDE1C, ADCY1, PDE2A, PDE1A, PDE3B, ADCY5, PDE3A

Caption: A) ACTH binds to its specific seven-domain transmembrane receptors (MC2R), leading to activation the Gas protein, which will activate adenyl cyclase (AC) and, therefore, cAMP production. After binding of cAMP to PKA regulatory subunits, the catalytic subunits are released and activated. The free catalytic subunit (C) then phosphorylates CREB at serine 133, which is translocated to the nucleus and activates the transcription of target genes. cAMP is inactivated by phosphodiesterases, allowing the PKA tetramer to reassembled, terminating its activity.B) Anomalous activation of cAMP pathway in adrenocortical disease. At cell membrane level: 1. activating mutations of protein Gas lead to constitutive activation; 2. expression of “illicit” G protein-coupled receptors cause pathway activation in response to unusual ligands. Inactivating mutations of PKA regulatory subunit PRKAR1A or LOH at the gene locus lead to constitutive catalytic subunits activation. Inactivating mutations of phosphodiesteraes (PDE) lead to an increase in cytoplasmatic cAMP levels, augmenting PKA activity.
Paper: GENETICS AND EPIGENETICS OF ADRENOCORTICAL TUMORS. Antonio M. Lerario, et al. Mol Cell Endocrinol. ;386(0):67-84. PMC3943605, F1a
Pathway figure: GENETICS AND EPIGENETICS OF ADRENOCORTICAL TUMORS
